Induced, dysfunction of microcirculation leads to Impaired,anterior-posterior axis development
Key event relationship 1961, AOP-Wiki
Upstream event: Induced, dysfunction of microcirculation
Downstream event: Impaired,anterior-posterior axis development

Part of:
- Inhibition of Cystathionine Beta synthase leading to impaired the early development of anterior-posterior axis (AOP 301)